Phosphatidylserine biosynthesis: steps and enzymes across species

Class: Phospholipid metabolism. Curated in 9 organisms.

Members:
- Phosphatidylserine synthase 1 (EC 2.7.8.29), 8 proteins: a 1,2-diacyl-sn-glycero-3-phosphoethanolamine + L-serine = a 1,2-diacyl-sn-glycero-3-phospho-L-serine + ethanolamine; a 1,2-diacyl-sn-glycero-3-phosphocholine + L-serine = a 1,2-diacyl-sn-glycero-3-phospho-L-serine + choline
- Phosphatidylserine synthase 2 (EC 2.7.8.29), 7 proteins: a 1,2-diacyl-sn-glycero-3-phosphoethanolamine + L-serine = a 1,2-diacyl-sn-glycero-3-phospho-L-serine + ethanolamine; 1-hexadecanoyl-2-(9Z-octadecenoyl)-sn-glycero-3-phosphoethanolamine + L-serine = 1-hexadecanoyl-2-(9Z-octadecenoyl)-sn-glycero-3-phospho-L-serine + ethanolamine; 1-hexadecanoyl-2-(4Z,7Z,10Z,13Z,16Z,19Z-docosahexaenoyl)-sn-glycero-3-phosphoethanolamine + L-serine = 1-hexadecanoyl-2-(4Z,7Z,10Z,13Z,16Z,19Z-docosahexaenoyl)-sn-glycero-3-phosphoserine + ethanolamine; 1-octadecanoyl-2-(5Z,8Z,11Z,14Z)-eicosatetraenoyl-sn-glycero-3-phosphoethanolamine + L-serine = 1-octadecanoyl-2-(5Z,8Z,11Z,14Z)-eicosatetraenoyl-sn-glycero-3-phosphoserine + ethanolamine; 1-octadecanoyl-2-(4Z,7Z,10Z,13Z,16Z,19Z-docosahexaenoyl)-sn-glycero-3-phosphoethanolamine + L-serine = 1-octadecanoyl-2-(4Z,7Z,10Z,13Z,16Z,19Z-docosahexaenoyl)-sn-glycero-3-phosphoserine + ethanolamine; 1-(1Z-octadecenyl)-2-(4Z,7Z,10Z,13Z,16Z,19Z-docosahexaenoyl)-sn-glycero-3-phosphoethanolamine + L-serine = 1-(1Z-octadecenyl)-2-(4Z,7Z,10Z,13Z,16Z,19Z-docosahexaenoyl)-sn-glycero-3-phospho-L-serine + ethanolamine; 1-octadecanoyl-2-(9Z-octadecenoyl)-sn-glycero-3-phosphoethanolamine + L-serine = 1-octadecanoyl-2-(9Z-octadecenoyl)-sn-glycero-3-phospho-L-serine + ethanolamine; 1-(1Z-octadecenyl)-2-(9Z-octadecenoyl)-sn-glycero-3-phosphoethanolamine + L-serine = 1-(1Z-octadecenyl)-2-(9Z-octadecenoyl)-sn-glycero-3-phospho-L-serine + ethanolamine; 1-(1Z-octadecenyl)-2-(5Z,8Z,11Z,14Z- eicosatetraenoyl)-sn-glycero-3-phosphoethanolamine + L-serine = 1-(1Z-octadecenyl)-2-(5Z,8Z,11Z,14Z-eicosatetraenoyl)-sn-glycero-3-phospho-L-serine + ethanolamine; a 1-O-(1Z-alkenyl)-2-acyl-sn-glycero-3-phosphoethanolamine + L-serine = 1-O-(1Z-alkenyl)-2-acyl-sn-glycero-3-phospho-L-serine + ethanolamine
- Phosphatidylserine synthase (EC 2.7.8.29), 1 protein: a 1,2-diacyl-sn-glycero-3-phosphoethanolamine + L-serine = a 1,2-diacyl-sn-glycero-3-phospho-L-serine + ethanolamine
